(2E)-alpha-cericerene synthase
Rhea reaction RHEA:78291

Enzyme classification: EC 4.2.3.219, (2E)-alpha-cericerene synthase
Equation: (2E,6E,10E,14E)-geranylfarnesyl diphosphate = (R,2E)-alpha-cericerene + diphosphate
Left side:
- (2E,6E,10E,14E)-geranylfarnesyl diphosphate [all-trans-pentaprenyl diphosphate(3−)]: CHEBI:57907; formula C25H41O7P2, charge -3; SMILES CC(C)=CCC/C(C)=C/CC/C(C)=C/CC/C(C)=C/CC/C(C)=C/COP(=O)([O-])OP(=O)([O-])[O-]
Right side:
- (R,2E)-alpha-cericerene [(R,2E)-α-cericerene]: CHEBI:228261; formula C25H40, charge 0; SMILES CC(C)=CC/C=C(\C)[C@H]1C/C=C(\C)CC/C=C(\C)CC/C=C(\C)CC1
- diphosphate [diphosphate(3−)]: CHEBI:33019; formula HO7P2, charge -3; SMILES O=P([O-])([O-])OP(=O)([O-])O
Reaction SMILES (left to right): CC(C)=CCC/C(C)=C/CC/C(C)=C/CC/C(C)=C/CC/C(C)=C/COP(=O)([O-])OP(=O)([O-])[O-]>>CC(C)=CC/C=C(\C)[C@H]1C/C=C(\C)CC/C=C(\C)CC/C=C(\C)CC1.O=P([O-])([O-])OP(=O)([O-])O
Status: approved, chemically balanced.
Cross-references: MetaCyc RXN-24176; KEGG R13235

Enzymes curated in Swiss-Prot (1 proteins, 1 organisms):
- Emericella variicolor (Aspergillus stellatus): EvVS, Variediene synthase (A0A0P0ZD79; physiological direction left-to-right; experimental; PMID:26546087)

Literature: PMID:26546087
